slc3a2b (ZFIN:ZDB-GENE-040122-2)
Organism: Danio rerio
Type: Gene Ontology causal activity model

Annotated activities:
- slc3a2b acts causally upstream of or within regulation of syncytium formation by plasma membrane fusion [PMID 22331904]